Bacitracin (cpd11930) in ModelSEED biochemistry

formula C63H97N14O14S, charge -1, mass 1305.0

KEGG C01667; MetaCyc bacitracin

Formed in:
- D-Ornithine <=> Bacitracin (rxn06169)
- H2O [inside] + ATP [inside] + Bacitracin [inside] => ADP [inside] + Phosphate [inside] + H+ [inside] + Bacitracin [outside] (rxn48267)